MNXR194501: reaction in the MetaNetX namespace

Reaction: 2 oxidized [2Fe-2S]-[ferredoxin] (MNXM1089881) + 3-(4-chlorophenyl)-1-methylurea (MNXM1120445) + formaldehyde (MNXM1364673) + H2O (WATER) = 2 reduced [2Fe-2S]-[ferredoxin] (MNXM1089882) + monuron (MNXM62519) + O2 (MNXM735438)
Not balanced or not checked.
Compounds:
- oxidized [2Fe-2S]-[ferredoxin] (MNXM1089881; rheaG:10000)
- 3-(4-chlorophenyl)-1-methylurea (MNXM1120445; chebi:157703), C8H9ClN2O, charge 0, SMILES CNC(=O)NC1=CC=C(Cl)C=C1
- formaldehyde (MNXM1364673; chebi:16842), CH2O, charge 0, SMILES [H]C([H])=O
- H2O (WATER; mnx:WATER), H2O, charge 0, SMILES [H]O[H]
- reduced [2Fe-2S]-[ferredoxin] (MNXM1089882; rheaG:10001)
- monuron (MNXM62519; chebi:38214), C9H11ClN2O, charge 0, SMILES CN(C)C(=O)NC1=CC=C(Cl)C=C1
- O2 (MNXM735438; chebi:15379), O2, charge 0, SMILES O=O

The same reaction in each source database:
- Rhea 65784: monuron + 2 reduced [2Fe-2S]-[ferredoxin] + O2 + 2 H(+) = 3-(4-chlorophenyl)-1-methylurea + formaldehyde + 2 oxidized [2Fe-2S]-[ferredoxin] + H2O
